Pyruvate Metabolism in Escherichia coli O103:H2 str. 12009
Subsystem of iECO103_1326, a genome-scale metabolic model of Escherichia coli O103:H2 str. 12009. It holds 11 reactions and 28 genes.

- Acetate + ATP <-> Acetyl phosphate + ADP in the cytosol. Acetate kinase (EC 2.7.2.15, 2.7.2.1), encoded by tdcD or ackA or purT.
- Acetyl-CoA + Phosphate <-> Acetyl phosphate + CoA in the cytosol. Phosphotransacetylase (EC 2.3.1.8), encoded by pta or eutI.
- Acetate + ATP + CoA -> Acetyl-CoA + AMP + Diphosphate in the cytosol. Acetyl-CoA synthetase (EC 6.2.1.1), encoded by acs.
- Acetaldehyde + CoA + NAD+ <-> Acetyl-CoA + H+ + NADH in the cytosol. Acetaldehyde dehydrogenase (acetylating) (EC 1.2.1.10), encoded by mhpF or adhE.
- CoA + 2 Flavodoxin semi oxidized + Pyruvate <-> Acetyl-CoA + CO2 + 2 Flavodoxin reduced + H+ in the cytosol. Pyruvate synthase, encoded by (fldA and ydbK) or (fldB and ydbK).
- Ethanol + NAD+ <-> Acetaldehyde + H+ + NADH in the cytosol. Alcohol dehydrogenase (ethanol) (EC 1.1.1.71, 1.1.1.1), encoded by adhP or adhE or frmA.
- D-Lactate + NAD+ <-> H+ + NADH + Pyruvate in the cytosol. D-lactate dehydrogenase (EC 1.1.1.28), encoded by dld or ldhA.
- CoA + Pyruvate -> Acetyl-CoA + Formate in the cytosol. Pyruvate formate lyase (EC 2.3.1.54), encoded by (pflA and tdcE) or (pflD and pflC) or ((pflA and tdcE) and yfiD).
- Formate + H+ -> CO2 + Hydrogen in the cytosol. Formate-hydrogen lyase, encoded by fdhF and hycG and hycF and hyfG and hycD and hycC and hycB. Closed in the default model.
- CoA + Flavodoxin (oxidized) - obsolete + H+ + Pyruvate -> Acetyl-CoA + CO2 + Flavodoxin (reduced) - obsolete in the cytosol. Pyruvate flavodoxin oxidoreductase (EC 1.2.7.-, 1.2.7.1), encoded by (fldA and ydbK) or (fldB and ydbK).
- H+ + Oxaloacetate -> CO2 + Pyruvate in the cytosol. Oxaloacetate decarboxylase (EC 4.1.1.3, 1.1.1.38, 1.1.1.40), encoded by eda.

Genes: mhpF, adhE, tdcD, ackA, purT, acs, adhP, frmA, fdhF, hycG, hycF, hyfG, hycD, hycC, hycB, dld, ldhA, eda, pflA, tdcE, pflD, pflC, yfiD, fldA, ydbK, fldB, pta, eutI